Usp15: innate immunity interactions
Curated in InnateDB. Organism: Mus musculus.

Usp15 interacts with Mdm2 (physical association). coimmunoprecipitation, naive T cell, spleen, PMID 24777531